Organism: Methylobacillus flagellatus KT
Source: RegPrecise 3
Regulator type: Transcription factor
Regulation mode: activator
Size: 1 genes in 1 operons
Method: comparative genomics reconstruction; positions are relative to the first gene's start codon

Regulated operons:
- czcD. Site: ACCCTCTAGTAACTTGATGGT at -16 (score 5.3). Genes: czcD (Mfla_0694): Co/Zn/Cd efflux protein.

Regulon: CadR-PbrR regulon
Biological process: Lead resistance; Cadmium resistance
Effector: Lead ion, (Pb2+); Cadmium, ion (Cd2+)
Regulator family: MerR
Regulator locus tag: Mfla_0693
Regulog: CadR-PbrR - Various betaproteobacteria
